Caption: Roles of auxins and cytokinins in legume-rhizobia symbiotic interactions. The scheme represents an early rhizobial infection event in a legume (Medicago truncatula) root leading to the formation of an indeterminate nodule. Rhizobia produce specific Nod factor signaling molecules as well as auxin and cytokinin hormones. A major contribution of Nod factor signals in establishing rhizobial infection events (i.e., symbiont recognition, infection thread formation and progression) in root hairs has been demonstrated, whereas cytokinins produced by rhizobia may only have a minor contribution, and a role for a WT-level bacterial production of auxins remains to be established. Plant and/or bacterial hormones lead to the activation of cytokinin and auxin responses in infected epidermal cells, respectively, monitored by Type A RRs (RRA) genes or the TCS (Two Component output Sensor) cytokinin-response marker and the GH3 (Gretchen Hagen3) auxin responsive gene or the DR5 auxin-response marker. The activation of cytokinin responses in the root epidermis may lead to an inhibition of Nod factor signaling and/or rhizobial infections whereas the activation of auxin responses may promote rhizobial infections. The activation of these root epidermal cytokinin responses depends on the CRE1 (Cytokinin Response 1) receptor (LHK1, standing for Lotus Histidine Kinase1, being its functional homolog in Lotus japonicus) whereas the activation of the auxin epidermal responses depends on ARF16a (Auxin Response Factor 16a, a transcription factor). A cytokinin response is additionally activated in dividing cortical cells and nodule primordia, also depending on the CRE1 (LHK1) receptor, promoting nodule organogenesis even in the absence of symbiotic signals (rhizobia or Nod factors). An activation of auxin responses is observed in the cortex downstream of the CRE1-cytokinin pathway, involving local changes in polar auxin transport associated to the activation of specific flavonoid metabolite production and changes in PIN (PIN-formed) auxin-eﬄux carriers expression and accumulation. Ultimately, the activation of these auxin and cytokinin responses is linked to modulations of the cell cycle leading either to infection thread formation (epidermis) or cell divisions (cortex). It remains open if the auxin and/or cytokinin hormonal pools may, in addition to originate from plants and/or bacteria, accumulate upon rhizobial/Nod factors activation specifically in the infected epidermis, in the activated cortex, or in both root tissues. In addition, divergences in these hormonal responses are observed between determinate and indeterminate nodule types (e.g., L. japonicus versus M. truncatula model legumes), notably regarding the role of CRE1 versus LHK1 cytokinin receptors in regulating infections in the epidermis, the involvement of polar auxin transport in root inner tissues, and the contribution of a local auxin biosynthesis in these different root tissues. Dark green: root hairs and epidermis; pale green, cortex; middle green, nodule primordium; blue, endodermis; yellow, pericycle; pink, stele tissues including vascular bundles.
Paper: How Auxin and Cytokinin Phytohormones Modulate Root Microbe Interactions. Stéphane Boivin, et al. Front Plant Sci. 2016;7:1240. PMC4988986, F2
Pathway figure: Roles of auxins and cytokinins in legume-rhizobia symbiotic interactions
